A lipid-related gene of Macaca mulatta (LIPID MAPS Proteome Database).

The entry described above is ACACB, acetyl-CoA carboxylase beta (Macaca mulatta).